Benzenaminium, 4,4'-(3-oxo-1,5-pentanediyl)bis(N,N-dimethyl-N-2-propenyl-), Dibromide
Capra hircus, Comparative Toxicogenomics Database, MeSH D002093

Effects on cell and tissue processes:
- Benzenaminium, 4,4'-(3-oxo-1,5-pentanediyl)bis(N,N-dimethyl-N-2-propenyl-), Dibromide results in decreased cholinesterase activity, in Plasma (PMID 32795450)
